SynGO synapse annotation of Ttyh1
GO-CAM causal activity model. Organism: Mus musculus.
Rationale: Supplemental table S1 contains 698 synaptic proteins identified in three different experimental approaches: isolated PSD preparation, MAGUK-associated signalling complexes (MASC) and AMPA receptor complexes (ARCs). TTYH1_MOUSE was found in the isolated PSD fraction. For proteins coming from datasets derived from PSD (detergent-resistant synaptic junctions) preparations without defined selection / enrichment of the pre- or postsynaptic compartment we cannot assign these proteins to excitatory and/or inhibitory nor to the presynapse or / and postsynapse without further information.. Experimental description: Here we present a large-scale proteomic analysis of the postsynaptic proteome (PSP) of mouse brain. p.17
Gene products: Ttyh1

Annotated activities:
1. activity of Ttyh1 [cell fractionation, mass spectrometry: PMID 16635246]
   occurs in: synapse (part of brain) [PMID 16635246]